ikbkb (ZFIN:ZDB-GENE-071115-2)
GO-CAM causal activity model. Organism: Danio rerio.

Annotated activities:
- ikbkb has kinase activity [direct assay: PMID 28808254]
- ikbkb acts causally upstream of or within skin development [mutant phenotype: PMID 28808254]
- ikbkb acts causally upstream of or within regulation of cytokinesis [mutant phenotype: PMID 28808254]